GDPD5, glycerophosphodiester phosphodiesterase domain containing 5 (Homo sapiens)

Lipid-related gene in the LIPID MAPS Proteome Database (LMP005682). Gene ID 81544. UniProt Q8WTR4.

Synonyms: GDE2; PP1665
Map Location: 11q13.4-q13.5
EC Number: 3.1.-.-
Summary: Glycerophosphodiester phosphodiesterases (GDPDs; EC 3.1.4.46), such as GDPD5, are involved in glycerol metabolism (Lang et al., 2008 [PubMed 17578682]).[supplied by OMIM, Jan 2010]
Function: Promotes neurite formation. Cooperates with PRDX1 to drive postmitotic motor neuron differentiation. The glycerophosphodiester phosphodiesterase activity may be required for its role in neuronal differentiation. May contribute to the osmotic regulation of cellular glycerophosphocholine.
Ptm: Intramolecular disulfide bond between Cys-25 and Cys-571 is reduced by PRDX1.
Similarity: Belongs to the glycerophosphoryl diester phosphodiesterase family.
Similarity: Contains 1 GP-PDE domain.
Subcellular Location: Endomembrane system ; Multi- pass membrane protein . Cytoplasm, perinuclear region {ECO
Subunit: Interacts with PRDX1; forms a mixed-disulfide with PRDX1, leading to disrupt intramolecular disulfide bond between Cys-25 and Cys-571.
GO function: glycerophosphodiester phosphodiesterase activity (IEA)
GO process: cerebral cortex neuron differentiation (IEA); glycerol metabolic process (IEA); lipid metabolic process (IEA); negative regulation of Notch signaling pathway (IEA); neuron projection development (IEA); positive regulation of neuron differentiation (IEA); regulation of timing of cell differentiation (IEA); spinal cord motor neuron differentiation (IEA)
GO component: cell projection (IEA); cytoplasm (IEA); integral component of membrane (IEA)
Domains: Glycerophosphoryl diester phosphodiesterase; PLC-like phosphodiesterase, TIM beta/alpha-barrel domain